Feedback Regulation of RTK Signaling in Development
Feedback Regulation of RTK Signaling in Development. Cynthia L. Neben, et al. Dev Biol. ;447(1):71-89. PMC5920792, F1

(A) Heparin-bound Anosmin 1 binds to a pre-formed FGF2/FGFR1 complex, promoting its assembly and resulting receptor activation. FGFR signaling induces expression of FLRT3 and SEF via transcriptional activation and translation. (B) FLRT3 complexes with FGFR to promote downstream signaling of the MAPK/ERK pathway via its intracellular domain. (C) SEF complexes with FGFR and blocks receptor phosphorylation and activation of the RAS/MAPK and PI3K/AKT signaling cascades. (D) EGFR signaling induces MIG6 expression via transcriptional activation and translation. MIG6 accumulates in the cytoplasm where it binds directly with the ligand-activated ErbB kinase domain to inhibit auto-phosphorylation. This interaction can direct trafficking of the MIG-bound EGFR from the plasma membrane to late endosomes, targeting the receptor for lysosomal degradation. Dashed lines connecting the human congenital disorder with the protein in the pathway encoded by the causative mutated gene. Syndromes noted in the text and/or . HH, hypogonadotropic hypogonadism with or without anosmia; KS, Kallmann syndrome; FGFR, Fibroblast Growth Factor Receptor; GF, growth factor; HS, heparin-sulfate; P, phosphorylation; RTK, receptor tyrosine kinase.

Text mining of the figure suggests these Homo sapiens genes: FGFR4, FGFRL1, FGFR1, FGFR3, FGFR2, IL17RD, FLRT3
